Pathway figure: cGAS–STING DNA-sensing pathway: from HPV recognition to ovarian carcinogenesis
Paper: HPV-driven inflammatory pathways in ovarian carcinogenesis: molecular mechanisms and emerging therapeutic interventions. Atefeh Zamani Kermanshahi, et al. J Ovarian Res. 2026;19(NA). PMC12831365, F3
Text mining of the figure suggests these Homo sapiens genes: IRF3, TNF, TBK1

Caption: cGAS–STING DNA-sensing pathway: from HPV recognition to ovarian carcinogenesis. This figure illustrates the cGAS–STING pathway activated by cytosolic dsDNA of viral origin, such as HPV. DNA sensing by cGAS induces cGAMP synthesis, leading to STING activation and downstream TBK1–IRF3 and NF-κB signaling. These cascades drive type I interferon and cytokine release, linking viral recognition to inflammation, immune responses, and HPV-associated ovarian tumorigenesis
